Reaction: Neuromedin N (1-4) [side 1] = Neuromedin N (1-4) [side 2]
Mass and charge balanced. Transport between compartments.
Compounds:
- Neuromedin N (1-4) (MNXM64500; chebi:176195), C26H40N4O6, charge 0, SMILES CC[C@@H](C)[C@@H](N)C(=O)N1CCC[C@H]1C(=O)N[C@@H](CC1=CC=C(O)C=C1)C(=O)N[C@@H](C(=O)O)[C@H](C)CC

The same reaction in each source database:
- BiGG: Neuromedin N (1-4) [model boundary] = Neuromedin N (1-4) [extracellular]

Names: Neuromedin N (1-4) exchange

Source identifiers: BiGG EX_CE5798_e
MetaNetX MNXR142877
